COVID-19 Causal Network (part 6 of 6)
Organism: Homo sapiens
SIGNOR pathway: SIGNOR-CCNView

Causal relations, from stimulus to outcome:
1. RIPK1 up-regulates the activity of RIPK1 by phosphorylation at Ser161 (IADLGLAsFKMWSKL), Ser20 (KSSDFLEsAELDSGG), Ser14 (LNVIKMKsSDFLESA), Ser15 (NVIKMKSsDFLESAE), Ser166 (LASFKMWsKLNNEEH).
  Evidence (PMID 18408713; in vitro): These data suggest that Ser14/15, Ser20, Ser161 and Ser166 represent autophosphorylation sites in vitro, detected in the RIP1 kinase assay (Fig. 1)
2. RIPK1 up-regulates the activity of MAP3K1 by phosphorylation at Ser970 (HSQCLNSsPLSHHSQ).
  Evidence (PMID 11369754; Homo sapiens): These findings strongly suggest that rip phosphorylates mekk1 at ser-957 and ser-994.
3. RIPK1 up-regulates MAP3K1 by phosphorylation.
  Evidence (PMID 11369754; Homo sapiens): These findings strongly suggest that rip phosphorylates mekk1 at ser-957 and ser-994.
4. TICAM1 (TIR domain-containing adapter molecule 1) up-regulates the activity of TBK1 by binding.
  Evidence (PMID 14530355; Homo sapiens, HEK-293 cell): Toll/il-1 receptor domain-containing adaptor inducing ifn-beta (trif) associates with tnf receptor-associated factor 6 and tank-binding kinase 1, and activates two distinct transcription factors, nf-kappa b and ifn-regulatory factor-3, in the toll-like receptor signaling
5. TICAM1 up-regulates the activity of RIPK1 by binding.
  Evidence (PMID 20404851; Homo sapiens): TRIF also recruits the adaptor RIP1 through the distinct RIP homotypic interaction motif. RIP1 undergoes K63-linked polyubiquitination after stimulation by TLR3 agonists, and this modification is required for NF-_B activation.
6. DDX1 (ATP-dependent RNA helicase DDX1) up-regulates the activity of DDX21 by binding.
  Evidence (PMID 21703541; Mus musculus): We demonstrated here that DDX1-DDX21-DHX36 represents a dsRNA sensor that uses the adaptor molecule TRIF to activate the NF-κB pathway and type I IFN responses in dendritic cells. Our study suggests that the DDX1-DDX21-DHX36 complex represents this missing poly I:C sensor, which uses DDX1 to bind poly I:C and uses DDX21 and DXH36 to bind TRIF. Poly I:C is a synthetic form of RNA that mimics double-stranded viral RNA.
7. BAD (Bcl2-associated agonist of cell death) up-regulates Apoptosis (phenotype) (indirect).
  Evidence (PMID 23725574; Homo sapiens, NCI-H292 cell, NCI-H1299 cell, A-549 cell, NCI-H460 cell, SK-MES-1 cell): Our data suggested that increased expression of BAD enhance apoptosis and has negative influence on cell proliferation and tumor growth in NSCLC. Bad is a new potential target for tumor interventions.
8. BAD down-regulates the activity of BCL2L1 by binding.
  Evidence (PMID 7834748): Bad binds more strongly to Bcl-x, than Bcl-2 in mammalian cells, and it reversed the death repressor activity of Bcl-x,, but not that of Bcl-2. When Bad dimerized with Bcl-x,, Bax was displaced and apoptosis was restored.
  Evidence (PMID 15694340; Homo sapiens, HEK-293 cell): Bad, however, bound tightly to bcl-2, bcl2l1, and bcl2l2
9. BAD down-regulates the activity of BCL2 by relocalization.
  Evidence (PMID 15694340; Homo sapiens, HEK-293 cell): Apoptosis is initiated when Bcl-2 and its prosurvival relatives are engaged by proapoptotic BH3-only proteins via interaction of its BH3 domain with a groove on the Bcl-2-like proteins. These interactions have been considered promiscuous, but our analysis of the affinity of eight BH3 peptides for five Bcl-2-like proteins has revealed that the interactions vary over 10,000-fold in affinity, and accordingly, only certain protein pairs associate inside cells. Bim and Puma potently engaged all the prosurvival proteins comparably. Bad, however, bound tightly to Bcl-2, Bcl-xL, and Bcl-w but only weakly to A1 and not to Mcl-1.
10. BAD down-regulates Proliferation (phenotype) (indirect).
  Evidence (PMID 23725574; Homo sapiens, NCI-H292 cell, NCI-H1299 cell, A-549 cell, NCI-H460 cell, SK-MES-1 cell): Our data suggested that increased expression of BAD enhance apoptosis and has negative influence on cell proliferation and tumor growth in NSCLC. Bad is a new potential target for tumor interventions.
11. MYD88 (Myeloid differentiation primary response protein MyD88) up-regulates the activity of TRAF6 by binding.
  Evidence (PMID 28404732; Homo sapiens): In innate immunity, nearly all Toll-like receptors (TLRs), as well as the receptors of the interleukin 1 (IL-1) family of cytokines, initiate signaling by recruiting the adaptor protein MyD88. This is followed by the interaction of IL-1-receptor (IL-R)-associated kinase 4 (IRAK4) with MyD88 and then the interaction of other IRAK family members with IRAK4, to form an oligomeric complex, termed the Myddosome (8, 9). IRAK1 and IRAK2 can then interact with TRAF6 (10, 11) and induce TRAF6 dimerization (12), which triggers the activation of its E3 ligase activity
12. MYD88 up-regulates the activity of TRAF3 by binding.
  Evidence (PMID 16306937; Mus musculus, myeloid cell line): Using MyD88 as a prototypical adaptor, we identified TNF receptor-associated factor 3 (TRAF3) as a new component of TIR signalling complexes that is recruited along with TRAF6.
13. G3BP2 (Ras GTPase-activating protein-binding protein 2) up-regulates the activity of G3BP1 by binding.
  Evidence (PMID 23279204; Homo sapiens, HEK-293 cell): Ras-GTPase-activating protein SH3 domain-binding protein 1 (G3BP1) is a component of SGs that initiates the assembly of SGs by forming a multimer. In this study, we examined the role of G3BP2, a close relative of G3BP1, in SG formation. Although single knockdown of either G3BP1 or G3BP2 in 293T cells partially reduced the number of SG-positive cells induced by arsenite, the knockdowns of both genes significantly reduced the number. G3BP2 formed a homo-multimer and a hetero-multimer with G3BP1. Moreover, like G3BP1, the overexpression of G3BP2 induced SGs even without stress stimuli.
14. G3BP2 up-regulates Stress_granules (phenotype) (indirect).
  Evidence (PMID 23279204; Homo sapiens): G3BP1 and G3BP2 form homo‐ and hetero‐multimers to induce SGs
  Evidence (PMID 23279204; Homo sapiens, HEK-293 cell): Ras-GTPase-activating protein SH3 domain-binding protein 1 (G3BP1) is a component of SGs that initiates the assembly of SGs by forming a multimer. In this study, we examined the role of G3BP2, a close relative of G3BP1, in SG formation. Although single knockdown of either G3BP1 or G3BP2 in 293T cells partially reduced the number of SG-positive cells induced by arsenite, the knockdowns of both genes significantly reduced the number. G3BP2 formed a homo-multimer and a hetero-multimer with G3BP1. Moreover, like G3BP1, the overexpression of G3BP2 induced SGs even without stress stimuli.
15. G3BP2 down-regulates the activity of NFKBIA by relocalization.
  Evidence (PMID 10969074; Homo sapiens, HeLa cell): IkappaBalpha interacts with G3BP2 both in vivo and in vitrothrough the IkappaBalpha CRS. Overexpression of G3BP2 directly promotes retention of IkappaBalpha in the cytoplasm.
16. Caspase 1 complex (complex: CASP1) up-regulates the activity of IL1B by cleavage at Asp27 (DDLFFEAdGPKQMKC), Asp116 (DNEAYVHdAPVRSLN).
  Evidence (PMID 1919001; in vitro): IL-1 converting enzyme (ICE) specifically cleaves the human IL-1 beta precursor at two sequence-related sites: Asp27-Gly28 (site 1) and Asp116-Ala117 (site 2). Cleavage at Asp116-Ala117 results in the generation of mature, biologically active IL-1 beta.
17. Caspase 1 complex (complex) up-regulates the activity of IL18 by cleavage at Asp36 (DDENLESdYFGKLES).
  Evidence (PMID 9334240; Homo sapiens, THP-1 cell): We also found two precursor hIL-18 (prohIL-18)-processing activities in the cytosol of THP.1 cells. These activities were blocked separately by the caspase inhibitors Ac-YVAD-CHO and Ac-DEVD-CHO. Further analyses of the partially purified enzymes revealed that one is caspase-1, which cleaves prohIL-18 at the Asp36-Tyr37 site to generate the mature hIL-18, and the other is caspase-3, which cleaves both precursor and mature hIL-18 at Asp71-Ser72 and Asp76-Asn77 to generate biologically inactive products.
18. CoV2 Spike protein-ACE2 (complex: S, ACE2) up-regulates Receptor_mediated_ endocytosis (phenotype) (indirect).
  Evidence (PMID 32221306; Homo sapiens): We demonstrated that SARS-CoV-2 S protein entry on 293/hACE2 cells is mainly mediated through endocytosis, and that PIKfyve, TPC2, and cathepsin L are critical for virus entry. We further found that SARS-CoV-2 S protein could trigger syncytia in 293/hACE2 cells independent of exogenous protease.
19. CoV2 Spike protein-ACE2 (complex) up-regulates AP-2/clathrin vescicle (complex) (indirect).
  Evidence (PMID 17522231): These results suggest that when SARS-CoV binds ACE2 it is internalized and penetrates early endosomes in a clathrin-dependent manner  The clathrin-dependent endocytosis is initiated by the binding of adaptor protein 2 (AP2) complexes to the cytoplasmic tail of the cell-surface receptors, which recruits clathrins
20. CoV2 Spike protein-ACE2 (complex) up-regulates Membrane_fusion (phenotype) (indirect).
  Evidence (PMID 32231345; Homo sapiens; doi.org/10.1101/2020.03.09.983247): Unlike SARS-CoV, live SARS-CoV-2-infected cells were found to form typical syncytium, suggesting that SARS-CoV-2 may mainly utilize the plasma membrane fusion pathway to enter and replicate inside host cells. Consistently, in the cell-cell fusion system, SARS-CoV-2 S protein could effectively mediate the formation of syncytium between the effector cell and the target cell in the absence of an exogenous proteolytic enzyme, e.g., trypsin, while SARS-CoV S protein could not. Actually, the plasma membrane fusion pathway is more efficient than the endosomal membrane fusion pathway for most viruses because the latter is more prone to activating the host cell antiviral immunity.
  Evidence (PMID 32221306; Homo sapiens): We demonstrated that SARS-CoV-2 S protein entry on 293/hACE2 cells is mainly mediated through endocytosis, and that PIKfyve, TPC2, and cathepsin L are critical for virus entry. We further found that SARS-CoV-2 S protein could trigger syncytia in 293/hACE2 cells independent of exogenous protease.
21. MEK1/2 (protein family: MAP2K2, MAP2K1) up-regulates the activity of ERK1/2 (protein family) by phosphorylation.
  Evidence (PMID 11730323; Mus musculus): Raf proteins have been shown to phosphorylate and activate MAPKKs (MAP kinase kinases) called MEKs (MAPK or ERK kinases) which in turn phosphorylate and activate MAPKs (MAP kinases) called ERKs
22. MEK1/2 (protein family) up-regulates ERK1/2 (protein family) by phosphorylation.
  Evidence (PMID 11971971; Homo sapiens): Mapk1 is phosphorylated by map2k1/mek1 and map2k2/mek2 on thr-185 and tyr-187 in response to external stimuli like insulin or ngf. Both phosphorylations are required for activity.
23. MEK1/2 (protein family) down-regulates the activity of CASP9 by phosphorylation.
  Evidence (PMID 12792650; inferred from 70% family members): Inhibition of caspase-9 through phosphorylation at Thr 125 by ERK MAPK The opposing protein kinase activity is overcome by treatment with the broad-specificity kinase inhibitor staurosporine or with inhibitors of MEK1/2
24. MEK1/2 (protein family) down-regulates MEK1/2 (protein family) (indirect).
  Evidence (PMID 18481201; Homo sapiens): Pd98059, a specific inhibitor of mek in addition, immunoblot and immunostaining analysis revealed that phosphorylation of erk was increased by treatment with sb203580;whereas pd98059 increased the phosphorylation of p38, which implies a seesaw-like balance between erk and p38 phosphorylation.
25. IFITMs (protein family: IFITM5, IFITM1, IFITM3, IFITM2) down-regulates the activity of S (Spike glycoprotein, Severe acute respiratory syndrome-related coronavirus) (indirect).
  Evidence (PMID 29263263; Homo sapiens, HEK-293 cell, Huh-7.5 cell): All three IFITMs significantly inhibited the infection by lentiviral particles pseudotyped with IAV hemagglutinin 1 (H1) and neuraminidase 1 (N1) (IAVpp), Spike protein (S) of HCoV-229E (229Epp), HCoV-NL63 (NL63pp), SARS-CoV (SARSpp), and MERS-CoV (MERSpp) in both HEK293 (Fig. 1B) and Huh7.5 (Fig. 1C) cells.
26. Stress_granules (phenotype) down-regulates Apoptosis (phenotype) (indirect).
  Evidence (PMID 27920254; Homo sapiens): Stress granules (SGs) are large macromolecular aggregates that contain translation initiation complexes and mRNAs. Stress granule formation coincides with translational repression, and stress granules actively signal to mediate cell fate decisions by signaling to the translation apparatus to (i) maintain translational repression, (ii) mount various transcriptional responses, including innate immunity, and (iii) repress apoptosis.
27. Stress_granules (phenotype) down-regulates Protein_synthesis (phenotype) (indirect).
  Evidence (PMID 27920254; Homo sapiens): Stress granules (SGs) are large macromolecular aggregates that contain translation initiation complexes and mRNAs. Stress granule formation coincides with translational repression, and stress granules actively signal to mediate cell fate decisions by signaling to the translation apparatus to (i) maintain translational repression, (ii) mount various transcriptional responses, including innate immunity, and (iii) repress apoptosis.
28. Stress_granules (phenotype) up-regulates Immune_response (phenotype) (indirect).
  Evidence (PMID 27920254; Homo sapiens): Stress granules (SGs) are large macromolecular aggregates that contain translation initiation complexes and mRNAs. Stress granule formation coincides with translational repression, and stress granules actively signal to mediate cell fate decisions by signaling to the translation apparatus to (i) maintain translational repression, (ii) mount various transcriptional responses, including innate immunity, and (iii) repress apoptosis.
29. MAP2K7 (Dual specificity mitogen-activated protein kinase kinase 7) up-regulates the activity of JNK (protein family) by phosphorylation.
  Evidence (PMID 11062067; Homo sapiens): Here we report that MKK4 shows a striking preference for the tyrosine residue (Tyr-185), and MKK7 a striking preference for the threonine residue (Thr-183) in three SAPK1/JNK1 isoforms tested (JNK1 alpha 1, JNK2 alpha 2 and JNK3 alpha 1).
30. MAP2K7 up-regulates MAPK8 by phosphorylation at Tyr185 (TSFMMTPyVVTRYYR), Thr183 (AGTSFMMtPYVVTRY).
  Evidence (PMID 9312068; Homo sapiens): Jnk is activated by jnk-activating kinase 1 (jnkk1), a dual specificity protein kinase that phosphorylates jnk on threonine 183 and tyrosine 185 residues.
  Evidence (PMID 11062067; Homo sapiens): Jnk full activation requires the phosphorylation of a threonine and a tyrosine residue in a thr-pro-tyr motif, which can be catalysed by the protein kinases mitogen-activated protein kinase kinase (mkk)4 and mkk7. Mkk7 shows a striking preference for the threonine residue (thr-183).
31. MAP2K7 down-regulates the activity of FADD by phosphorylation at Ser194 (QNRSGAMsPMSWNSD).
  Evidence (PMID 15001534; Homo sapiens): The results clearly show that fadd phosphorylation at ser194 affects functions both upstream and downstream of the mekk1/mkk7/jnk1 pathway and is closely associated with chemosensitivity in prostate cancer cells
32. SMAD7 (SMAD family member 7) down-regulates the activity of TGFBR1 by binding.
  Evidence (PMID 30017632; Homo sapiens): Smad7 inhibits both transforming growth factor β (TGF-β)- and BMP-induced Smad signaling. Smad7 can use both surfaces in its interaction with the ALK-2, -3, and -4 receptors, but only the basic groove is used in the interaction between Smad7 and the TGF-β type I receptor (TβRI, also known as ALK-5).
  Evidence (PMID 20663871; Homo sapiens): The inhibitory Smads (I-Smads), i.e. Smad6 and Smad7, are negative regulators of transforming growth factor-_ (TGF-_) family signaling. I-Smads inhibit TGF-_ family signaling principally through physical interaction with type I receptors (activin receptor-like kinases), so as to compete with receptor-regulated Smads (R-Smads) for activation.
  Evidence (PMID 9892110; Homo sapiens): SMAD7 functions as an antagonist to TGFB by binding to the TBRI and thus inhibiting activation of SMAD2 and SMAD3.
33. SMAD7 down-regulates the activity of SMAD3 by binding.
  Evidence (PMID 9892110; Homo sapiens): Smad6 and smad7, can prevent tgfb signaling by interacting either with the receptor or with smad2 and smad3.
34. SMAD7 down-regulates the quantity of SMAD3 by transcriptional regulation.
  Evidence (PMID 30017632; Homo sapiens): The downstream molecules including mad2, smad3, smad4 and smad7 are involved in TGF-β1-induced EMT,while Smad7 blocks the smad3 expression
35. SMAD7 up-regulates PPP1R15A by binding.
  Evidence (PMID 14718519; Homo sapiens): We found smad7 interacts with growth arrest and dna damage protein, gadd34, a regulatory subunit of the protein phosphatase 1 (pp1) holoenzyme, which subsequently recruits catalytic subunit of pp1 (pp1c) to dephosphorylate t?RI.
36. SMAD7 down-regulates Fibrosis (phenotype) (indirect).
  Evidence (PMID 30017632; Homo sapiens): Transforming growth factor-β1 (TGF-β1) is considered as a crucial mediator in tissue fibrosis and causes tissue scarring largely by activating its downstream small mother against decapentaplegic (Smad) signaling. Different TGF-β signalings play different roles in fibrogenesis. TGF-β1 directly activates Smad signaling which triggers pro-fibrotic gene overexpression. Excessive studies have demonstrated that dysregulation of TGF-β1/Smad pathway was an important pathogenic mechanism in tissue fibrosis. Smad2 and Smad3 are the two major downstream regulator that promote TGF-β1-mediated tissue fibrosis, while Smad7 serves as a negative feedback regulator of TGF-β1/Smad pathway thereby protects against TGF-β1-mediated fibrosis.
37. SMAD7 down-regulates MAP3K1 (indirect).
  Evidence (PMID 10085121; Homo sapiens): Overexpression of smad7 can inhibit the mekk-1-mediated stimulation of smad2 transcriptional activity
38. REN (Renin) up-regulates the quantity of Angiotensin-1 by cleavage.
  Evidence (PMID 32201502; Homo sapiens): Renin is an aspartic protease that enzymatically cleaves its substrate angiotensinogen, which is produced by the liver, to form an inactive peptide: angiotensin (Ang)I or Ang (1–10).
39. REN up-regulates the activity of AGT by cleavage.
  Evidence (PMID 16816138; Homo sapiens): Angiotensinogen, an _-glycoprotein, is released from the liver (152, 250, 444) and is cleaved in the circulation by the enzyme renin that is secreted from the juxtaglomerular apparatus of the kidney (245, 250, 540, 631) to form the decapeptide angiotensin (ANG) I
40. KRAS (GTPase KRas) up-regulates PI3K (complex) by binding.
  Evidence (PMID 21779497; Homo sapiens): Grb2 binds and activates sos, which then activates ras, and this activates p110 independently of p85./it was also described that ras interacts with pi3k in a direct manner./lysine residue 227 is essential for the interaction of ras with pi3k phosphatidylinositol 3-kinase (pi3k) is one of the main effector pathways of ras, regulating cell growth, cell cycle entry, cell survival, cytoskeleton reorganization, and metabolism.
41. KRAS up-regulates RAF1 by binding.
  Evidence (PMID 10882715; Homo sapiens): Among other effectors, active ras binds and activates the raf kinase, iniziating a kinase cascade involving serine phosporylation of mek1/2 (mapkk) and tyrosine and threonine phosphorylation of erk1/2. the raf family of proteins (raf-1, a-raf, and b-raf) is serine/threonine kinases that bind to the effector region of ras-gtp, thus inducing translocation of the protein to the plasma membrane. Once there, raf proteins are activated and phosphorylated by different protein kinases.. Association of ras with the mapk kinase kinase, raf, initiates the raf mek erk map kinase cascade.
  Evidence (PMID 16293107; Homo sapiens): Among other effectors, active ras binds and activates the raf kinase, iniziating a kinase cascade involving serine phosporylation of mek1/2 (mapkk) and tyrosine and threonine phosphorylation of erk1/2. the raf family of proteins (raf-1, a-raf, and b-raf) is serine/threonine kinases that bind to the effector region of ras-gtp, thus inducing translocation of the protein to the plasma membrane. Once there, raf proteins are activated and phosphorylated by different protein kinases.. Association of ras with the mapk kinase kinase, raf, initiates the raf mek erk map kinase cascade.
42. KRAS up-regulates MAP3K1 by binding.
  Evidence (PMID 7744823; Homo sapiens): Mitogen-activated protein kinase kinase kinase (mekk1) is a serine-threonine kinase that regulates sequential protein kinase pathways involving stress-activated protein kinases and mitogen-activated protein kinases. Mekk1 is activated in response to growth factor stimulation of cells and by expression of activated ras. mekk1 directly binds ras.GTP. Thus, ras interacts with protein kinases of both the raf and mekk families.
43. MAS1 (Proto-oncogene Mas) down-regulates Inflammation (phenotype) (indirect).
  Evidence (PMID 23488800; Homo sapiens): The discovery that Ang-(1-7) offsets the major biological effects of Ang II has contributed to the realization that the RAS is composed of two opposing axes. The first axis is constituted by the enzyme ACE, with Ang II as the end product, and the AT1 receptor as the main effector mediating the biological actions of Ang II. The second axis results from ACE2-mediated hydrolysis of Ang II, leading to production of Ang-(1-7), with Mas receptor as the main effector conveying the vasodilator, antiproliferative, anti-inflammatory and anti-fibrotic effects of Ang-(1-7). Activation of the ACE2/Ang-(1-7)/Mas axis decreases inflammatory cell function and fibrogenesis in diverse models of human diseases.
44. MAS1 up-regulates the activity of FLNA by binding.
  Evidence (PMID 26460884; Homo sapiens): We further determined that GPCRs, AT1R, and MAS directly recruited FLNa and promoted its phosphorylation by cellular S/T kinases in an agonist-dependent manner. Our studies thus provide a structural framework for filamin in GPCR signaling, potentially regulating a variety of cellular responses. MAS likely binds filamin constitutively and hence leads to constitutive filamin phosphorylation. These results emphasize that it is the active receptor that mediates filamin phosphorylation by PKA or other cellular S/T kinases
45. MAS1 down-regulates the activity of AGTR1 by binding.
  Evidence (PMID 15809376; Homo sapiens, HEK-293 cell): our findings demonstrate that the protein encoded by the Mas proto-oncogene exhibits direct antagonistic properties on the AT1 receptor in vitro and that this oligomeric interaction may represent a natural state for these receptors in vivo in some tissues. the present findings in native tissues suggest that the Mas receptor can act as an in vivo functional antagonist of the AT1 receptor owing to formation of a hetero-oligomeric complex
46. ACE (Angiotensin-converting enzyme) up-regulates the activity of AGT by cleavage.
  Evidence (PMID 11076943; Homo sapiens): Angiotensin I-converting enzyme is a zinc metallopeptidase that plays an important role in blood pressure regulation by cleaving the inactive decapeptide angiotensin I to angiotensin II, a potent vasopressor octapeptide.
47. ACE up-regulates the quantity of Angiotensin-2 by cleavage.
  Evidence (PMID 32201502; Homo sapiens): Ang I is subsequently converted into the major RAS effector peptide Ang II or Ang (1–8), through activity of the zinc-dependent protease ACE, which hydrolyzes two amino acids from the carboxy terminus of Ang I
48. ATF6 (Cyclic AMP-dependent transcription factor ATF-6 alpha) increases the expression of HSPA5 by transcriptional regulation.
  Evidence (PMID 14973138; Homo sapiens, HeLa cell): Accordingly, N-terminal fragments of each ATF6 isoform (N-ATF6α and N-ATF6β) were overexpressed in HeLa cells and the effects on GRP78 induction were assessed. When expressed at similar levels, N-ATF6α conferred ∼200-fold greater GRP78 promoter activation than N-ATF6β.
49. ATF6 increases the expression of DDIT3 by transcriptional regulation.
  Evidence (PMID 31226023; Homo sapiens): Apart from ER protein chaperones, ATF6 also induces the expression of CHOP and XBP1, thereby connecting the three UPR branches into an integrated signaling network
50. ATF6 increases the expression of XBP1 by transcriptional regulation.
  Evidence (PMID 31226023; Homo sapiens): Apart from ER protein chaperones, ATF6 also induces the expression of CHOP and XBP1, thereby connecting the three UPR branches into an integrated signaling network
51. ATF6 up-regulates the activity of ATF6 by binding.
  Evidence (PMID 12805554; in vitro): E4BP4, ATF-6, OASIS, and XBP-1 all formed strong homodimeric associations on the array Transcription factor dimerization can increase the selectivity of protein-DNA interactions and generate a large amount of DNA binding diversity from a relatively small number of proteins
52. FLNA (Filamin-A) up-regulates the activity of MAP2K4 by binding.
  Evidence (PMID 20156194; Homo sapiens): We used Filamin-A-deficient cells to show that Filamin A enhances MKK7 activation and is important for synergistic stress-induced JNK activation in vivo. Thus Filamin A is a novel member of the group of scaffold proteins whose function is to link two MAPKKs together and promote JNK activation. The present study provides evidence that Filamin A is one of the 'binder' molecules presumed to directly and closely connect MKK4 and MKK7 so that they can mediate this tyrosine/threonine phosphorylation. We showed that Filamin A (as well as Filamin B and C) associate with MKK7 and MKK4, but not with JNK1 itself
53. FLNA up-regulates MAP2K4 by binding.
  Evidence (PMID 9006895; Homo sapiens, melanoma cell): Sek-1 binds directly and specifically to the actin-binding protein abp-280. As a consequence, active sek-1 is capable of phosphorylating and activating in vitro added bacterial recombinant sapk.
54. FLNA up-regulates the activity of MAPK8 (indirect).
  Evidence (PMID 18667433; Homo sapiens): Additionally, the association of Ror2 with the actin-binding protein filamin A is required for Wnt5a-induced JNK activation and polarized cell migration.
55. FLNA up-regulates the activity of MAP2K7 by binding.
  Evidence (PMID 20156194; Homo sapiens): We used Filamin-A-deficient cells to show that Filamin A enhances MKK7 activation and is important for synergistic stress-induced JNK activation in vivo. Thus Filamin A is a novel member of the group of scaffold proteins whose function is to link two MAPKKs together and promote JNK activation. The present study provides evidence that Filamin A is one of the 'binder' molecules presumed to directly and closely connect MKK4 and MKK7 so that they can mediate this tyrosine/threonine phosphorylation. We showed that Filamin A (as well as Filamin B and C) associate with MKK7 and MKK4, but not with JNK1 itself
56. AGTR1 (Type-1 angiotensin II receptor) up-regulates Inflammation (phenotype) (indirect).
  Evidence (PMID 32201502; Homo sapiens): Ang II binding to AT1 receptors has been implicated in inflammatory responses. Activation of this Ang II–AT1 receptor-dependent pathway is widely accepted to lead to organ damage and fibrosis.
57. AGTR1 up-regulates Fibrosis (phenotype) (indirect).
  Evidence (PMID 32201502; Homo sapiens): Ang II binding to AT1 receptors has been implicated in inflammatory responses. Activation of this Ang II–AT1 receptor-dependent pathway is widely accepted to lead to organ damage and fibrosis.
58. PPP1CC (Serine/threonine-protein phosphatase PP1-gamma catalytic subunit) up-regulates the activity of IFIH1 by dephosphorylation at Ser88 (EALRRTGsPLAARYM).
  Evidence (PMID 25865883; Homo sapiens, HEK-293 cell): A recent study has revealed that PP1alpha and PP1gamma phosphatases are responsible for dephosphorylating MDA5 and are essential for its activation.  PP1gamma mediates dephosphorylation of MDA5 not only at Ser-88 but also at other Ser/Thr residues.
  Evidence (PMID 23499489; Homo sapiens): Exogenous PP1alpha or PP1gamma substantially decreased the S88 phosphorylation of Flag-MDA5 we identified PP1alpha and PP1gamma as primary phosphatases responsible for MDA5 and RIG-I dephosphorylation, leading to their activation.
59. PPP1CC down-regulates the activity of AKT (protein family) by dephosphorylation at Ser473 (RPHFPQFsYSASGTA).
  Evidence (PMID 14633703; Homo sapiens, SK-BR-3 cell): Here, we identify PP1 as a serine/threonine phosphatase that associates with and dephosphorylates AKT in breast cancer cells The heat shock protein 90 inhibitor geldanamycin and the ErbB inhibitor ZD1839 promote rapid PP1 phosphatase-dependent inactivation of AKT in ErbB2 overexpressing breast cancer cells
60. PPP1CC up-regulates the activity of DDX58 by dephosphorylation at Ser8 (MTTEQRRsLQAFQDY).
  Evidence (PMID 23499489; Homo sapiens, HEK-293 cell): We identified PP1alpha and PP1gamma as primary phosphatases responsible for MDA5 and RIG-I dephosphorylation, leading to their activation. endogenous RIG-I and MDA5 that interacted with PP1 exhibited markedly decreased phosphorylation levels at S8 and S88, respectively
61. PPP1CC down-regulates TGFBR1 by dephosphorylation.
  Evidence (PMID 14718519; Homo sapiens): We found smad7 interacts with growth arrest and dna damage protein, gadd34, a regulatory subunit of the protein phosphatase 1 (pp1) holoenzyme, which subsequently recruits catalytic subunit of pp1 (pp1c) to dephosphorylate t?RI.
62. PPP1CC up-regulates the activity of EIF2S1 by dephosphorylation.
  Evidence (PMID 27629041; Homo sapiens): Dephosphorylation of eIF2α is central to ISR signal termination to restore protein synthesis and normal cell functioning. It is mediated by protein phosphatase 1 (PP1) complex that recruits a PP1 catalytic subunit (PP1c) and one of the two regulatory subunits. In mammals, phosphatase activity is regulated by either PPP1R15A (also known as growth arrest and DNA damage‐inducible protein, GADD34), which is induced as part of the ISR. the GADD34–PP1 complex acts as an important negative feedback loop to restore protein synthesis once the ER stress has been resolved, and as such aids in cell survival
63. MAP2K3 (Dual specificity mitogen-activated protein kinase kinase 3) up-regulates the activity of p38 (protein family) by phosphorylation.
  Evidence (PMID 7839144; Chlorocebus aethiops, COS-7 cell): Two human MAP kinase kinases (MKK3 and MKK4) were cloned that phosphorylate and activate p38 MAP kinase.
64. AGTR2 (Type-2 angiotensin II receptor) up-regulates Apoptosis (phenotype) (indirect).
  Evidence (PMID 32201502; Homo sapiens): AT2 receptor stimulation has been associated, for instance, with protection of the brain against ischemia [94]. In essence, AT2 receptors are linked to vasodilatation, release of nitric oxide, tissue development and remodeling, by stimulating apoptosis and inhibition of cell growth
65. N (Nucleoprotein, Severe acute respiratory syndrome-related coronavirus) up-regulates Apoptosis (phenotype) (indirect).
  Evidence (PMID 15294014; Chlorocebus aethiops, COS-1 cell): In the present paper, we show that SARS-CoV N is capable of inducing apoptosis of COS-1 monkey kidney cells in the absence of growth factors by down-regulating ERK (extracellular-signal-regulated kinase), up-regulating JNK (c-Jun N-terminal kinase) and p38 MAPK (mitogen-activated protein kinase) pathways, and affecting their downstream effectors.
  Evidence (PMID 17453707; Chlorocebus aethiops, COS-1 cell): SARS-CoV Nucleocapsid Protein Induced Apoptosis of COS-1 Mediated by the Mitochondrial Pathway
  Evidence (PMID 16845612; Homo sapiens, lung fibroblast cell line): Co-transfection of M and N enhances the induction of apoptosis by M or N alone, which also suggests that the structural proteins of SARS-CoV may play an important role not only in the process of invasion but also in the pathogenetic process in cells.
66. N (Nucleoprotein, Severe acute respiratory syndrome-related coronavirus) up-regulates the activity of AP1 (complex).
  Evidence (PMID 14623261; Homo sapiens): Taken together, we have shown that the coronavirus N protein can activate AP-1 signal transduction pathway.
67. N (Nucleoprotein, Severe acute respiratory syndrome-related coronavirus) up-regulates the activity of SMAD3 by binding.
  Evidence (PMID 18055455; Homo sapiens): In this study, we demonstrate that SARS-associated coronavirus (SARS-CoV) nucleocapsid (N) protein potentiates transforming growth factor-beta (TGF-beta)-induced expression of plasminogen activator inhibitor-1 but attenuates Smad3/Smad4-mediated apoptosis of human peripheral lung epithelial HPL1 cells. The promoting effect of N protein on the transcriptional responses of TGF-beta is Smad3-specific. N protein associates with Smad3 and promotes Smad3-p300 complex formation while it interferes with the complex formation between Smad3 and Smad4. These findings provide evidence of a novel mechanism whereby N protein modulates TGF-beta signaling to block apoptosis of SARS-CoV-infected host cells and meanwhile promote tissue fibrosis.
68. N (Nucleoprotein, Severe acute respiratory syndrome-related coronavirus) down-regulates the activity of IRF3 (indirect).
  Evidence (PMID 17108024; Homo sapiens): The data presented here indicate that N protein inhibits interferon production, while ORF 3b and ORF 6 proteins are able to inhibit both interferon production and interferon signaling. IRF-3 activation is inhibited in cells that express ORF 3b, ORF 6, or N protein, and NF-κB is inhibited in cells expressing N protein.ORF 3b, ORF 6, and N proteins all effectively inhibit phosphorylation of IRF-3.SARS-CoV ORF 3b, ORF 6, and N proteins all inhibit activation of IRF-3 by phosphorylation and binding of IRF-3 to a promoter with IRF-3 binding sites.
69. N (Nucleoprotein, Severe acute respiratory syndrome-related coronavirus) down-regulates the activity of NfKb-p65/p50 (complex) (indirect).
  Evidence (PMID 17108024; Homo sapiens): The data presented here indicate that N protein inhibits interferon production, while ORF 3b and ORF 6 proteins are able to inhibit both interferon production and interferon signaling. IRF-3 activation is inhibited in cells that express ORF 3b, ORF 6, or N protein, and NF-κB is inhibited in cells expressing N protein.
70. N (Nucleoprotein, Severe acute respiratory syndrome-related coronavirus) down-regulates the quantity of SMAD3/SMAD4 (complex) by binding.
  Evidence (PMID 18055455; Homo sapiens, lung): In this study, we demonstrate that SARS-associated coronavirus (SARS-CoV) nucleocapsid (N) protein potentiates transforming growth factor-beta (TGF-beta)-induced expression of plasminogen activator inhibitor-1 but attenuates Smad3/Smad4-mediated apoptosis of human peripheral lung epithelial HPL1 cells. The promoting effect of N protein on the transcriptional responses of TGF-beta is Smad3-specific. N protein associates with Smad3 and promotes Smad3-p300 complex formation while it interferes with the complex formation between Smad3 and Smad4. These findings provide evidence of a novel mechanism whereby N protein modulates TGF-beta signaling to block apoptosis of SARS-CoV-infected host cells and meanwhile promote tissue fibrosis.
71. N (Nucleoprotein, Severe acute respiratory syndrome-related coronavirus) up-regulates the activity of JNK (protein family) (indirect).
  Evidence (PMID 15294014; Chlorocebus aethiops): Furthermore, N expression up-regulated the activity of stress-activated protein kinases, namely the JNK and p38 MAPK pathways.
72. N (Nucleoprotein, Severe acute respiratory syndrome-related coronavirus) up-regulates the activity of p38 (protein family) (indirect).
  Evidence (PMID 15294014; Chlorocebus aethiops, COS-7 cell): Furthermore, N expression up-regulated the activity of stress-activated protein kinases, namely the JNK and p38 MAPK pathways.
73. N (Nucleoprotein, Severe acute respiratory syndrome-related coronavirus) represses the expression of Interferon-type-I (protein family) by transcriptional regulation (indirect).
  Evidence (PMID 17108024): The data presented here indicate that N protein inhibits interferon production, while ORF 3b and ORF 6 proteins are able to inhibit both interferon production and interferon signaling.
74. N (Nucleoprotein, Severe acute respiratory syndrome-related coronavirus) increases the expression of SERPINE1 by transcriptional regulation (indirect).
  Evidence (PMID 18055455; Homo sapiens): In this study, we demonstrate that SARS-associated coronavirus (SARS-CoV) nucleocapsid (N) protein potentiates transforming growth factor-beta (TGF-beta)-induced expression of plasminogen activator inhibitor-1 but attenuates Smad3/Smad4-mediated apoptosis of human peripheral lung epithelial HPL1 cells.
75. N (Nucleoprotein, Severe acute respiratory syndrome-related coronavirus) increases the expression of ATF2 by transcriptional regulation.
  Evidence (PMID 14623261; in vitro): The transcription factors c-Fos, FosB, CREB-1, and ATF2 were all activated by the addition of SARS-CoV N protein to the sample well
76. N (Nucleoprotein, Severe acute respiratory syndrome-related coronavirus) increases the expression of CREB1 by transcriptional regulation.
  Evidence (PMID 14623261; in vitro): The transcription factors c-Fos, FosB, CREB-1, and ATF2 were all activated by the addition of SARS-CoV N protein to the sample well
77. MAP3K1 (Mitogen-activated protein kinase kinase kinase 1) up-regulates the activity of MAP2K4 by phosphorylation at Thr261 (LVDSIAKtRDAGCRP).
  Evidence (PMID 9712898; Homo sapiens): The gck-ctd-mekk1 interaction is sufficiently stable to support mekk1 s phosphorylation of its substrate, sek1
  Evidence (PMID 9712898; Homo sapiens): The gck-ctd-mekk1 interaction is sufficiently stable to support mekk1 s phosphorylation of its substrate, SEK1
78. MAP3K1 destabilizes ERK1/2 (protein family) by polyubiquitination.
  Evidence (PMID 12049732; Homo sapiens, HEK-293 cell): ERK1/2 MAP kinases are important regulators in cellular signaling, whose activity is normally reversibly regulated by threonine-tyrosine phosphorylation. In contrast, we have found that stress-induced ERK1/2 activity is downregulated by ubiquitin/proteasome-mediated degradation of ERK1/2. The PHD domain of MEKK1, a RING finger-like structure, exhibited E3 ubiquitin ligase activity toward ERK2 in vitro and in vivo. Therefore, MEKK1 functions not only as an upstream activator of the ERK and JNK through its kinase domain, but also as an E3 ligase through its PHD domain, providing a negative regulatory mechanism for decreasing ERK1/2 activity.
79. MAP3K1 up-regulates the activity of MEK1/2 (protein family) by phosphorylation.
  Evidence (PMID 8131746; Mus musculus, NIH-3T3 cell): Phosphorylation at ser-218 and ser-222 by map kinase kinase kinases (raf or mekk1) positively regulates mek1 kinase activity.
80. MAP3K1 down-regulates the activity of FADD by phosphorylation at Ser194 (QNRSGAMsPMSWNSD).
  Evidence (PMID 15001534; Homo sapiens): The results clearly show that fadd phosphorylation at ser194 affects functions both upstream and downstream of the mekk1/mkk7/jnk1 pathway and is closely associated with chemosensitivity in prostate cancer cells
81. MAP3K1 up-regulates MAP2K6 by phosphorylation at Thr211 (LVDSVAKtIDAGCKP).
  Evidence (PMID 9712898; Homo sapiens): Both wild type and kinase-inactive mutant rip immunoprecipitates can active mkk6 in vitrohe sapks are activated by at least two meks, sapk/erk kinase-1 (sek1, also called mapk-kinase (mkk)) and mkk7
82. MAP3K1 up-regulates the activity of MAP2K7 by phosphorylation.
  Evidence (PMID 17110930; Homo sapiens, HEK-293 cell): Upon TNFα stimulation, MEKK1, ASK1, and TAK1 phosphorylate and activate MKK7, which in turn activates JNK
83. MAP3K1 up-regulates MAP2K7 by phosphorylation at Ser271 (ISGRLVDsKAKTRSA), Thr275 (LVDSKAKtRSAGCAA).
  Evidence (PMID 9312068; Homo sapiens): Here we show that jnkk2, a novel member of the map kinase kinase family, was phosphorylated and activated by mekk1
84. EIF4EBP1 (Eukaryotic translation initiation factor 4E-binding protein 1) down-regulates the activity of EIF4E by binding.
  Evidence (PMID 23584478; Homo sapiens): The rate-limiting factor for translation is eukaryotic translation initiation factor 4E (eIF4E), which is negatively regulated by eIF4E-binding protein 1 (4E-BP1).
85. TRADD (Tumor necrosis factor receptor type 1-associated DEATH domain protein) up-regulates the activity of CASP8 by binding.
  Evidence (PMID 14585074; Homo sapiens): Tradd recruits caspase-8
86. TRADD up-regulates the activity of FADD by binding.
  Evidence (PMID 8565075; Homo sapiens, HEK-293 cell): The strong interaction between tradd and fadd occurs via their death domains.
  Evidence (PMID 18545270; Homo sapiens): Tradd recruits fadd
87. TRADD up-regulates the activity of RIPK1 by binding.
  Evidence (PMID 8612133; Homo sapiens): We show that tradd interacts strongly with rip;rip is a serinethreonine kinase that is recruited by tradd to tnfr1 in a tnf-dependent process.
88. DDX21 (Nucleolar RNA helicase 2) up-regulates the activity of TICAM1 by binding.
  Evidence (PMID 21703541; Mus musculus): We demonstrated here that DDX1-DDX21-DHX36 represents a dsRNA sensor that uses the adaptor molecule TRIF to activate the NF-κB pathway and type I IFN responses in dendritic cells. Our study suggests that the DDX1-DDX21-DHX36 complex represents this missing poly I:C sensor, which uses DDX1 to bind poly I:C and uses DDX21 and DXH36 to bind TRIF. Poly I:C is a synthetic form of RNA that mimics double-stranded viral RNA.
89. EIF2AK3 (Eukaryotic translation initiation factor 2-alpha kinase 3) down-regulates the activity of EIF2S1 by phosphorylation at Ser52 (MILLSELsRRRIRSI).
  Evidence (PMID 31226023; Homo sapiens): Activated PERK phosphorylates the α subunit of eukaryotic initiation factor 2 (eIF2α), which inhibits the conversion of inactive GDP-bound eIF2α back to the active GTP-bound form, thereby suppressing translation initiation.
  Evidence (PMID 30070006; Homo sapiens): The integrated stress response is characterized by the phosphorylation of eukaryotic initiation factor-2α (eIF2α) on serine 51 by one out of four specific kinases (EIF2AK1 to 4)
  Evidence (PMID 25660019; Homo sapiens): We now demonstrate a major role for Rheb in inhibiting protein synthesis by enhancing the phosphorylation of eIF2α by protein kinase-like ER kinase (PERK).
90. EIF2AK3 up-regulates the quantity of PPP1R15A by transcriptional regulation.
  Evidence (PMID 11381086; Homo sapiens): GADD34 induction in the UPR was dependent on the activity of the ER stress–inducible eIF2α kinase PERK
91. EIF2AK3 down-regulates EIF2S1 by phosphorylation at Ser52 (MILLSELsRRRIRSI).
  Evidence (PMID 17998206; Homo sapiens): The endoplasmic reticulum (er)-resident protein kinase perk attenuates protein synthesis in response to er stress through the phosphorylation of translation initiation factor eif2_ at serine 51 / a modification that blocks initiation
92. EIF2AK3 up-regulates EIF2AK3 by phosphorylation at Tyr619 (NKVDDCNyAIKRIRL).
  Evidence (PMID 17998206; Homo sapiens): We show that perk is capable of autophosphorylating on tyrosine residues in vitro and in vivo. We further show that tyrosine 615, which is embedded in a highly conserved region of the kinase domain of perk, is essential for autocatalytic activity.
93. ISGF3 complex (complex: STAT1, STAT2, IRF9) increases the expression of EIF2AK2 by transcriptional regulation (indirect).
  Evidence (PMID 27712625; Homo sapiens): The activated kinases then phosphorylate the signal transducers and transcription factors STAT1 and STAT2, which form a complex with IRF9 (ISGF3) that enters the nucleus to transactivate promoters of an antiviral gene expression program. Genes that are specifically upregulated by IFNs are collectively called ISGs (IFN-stimulated genes). The kinase PKR is an ISG product acting as a signaling PRR on one hand (see earlier), but its main function in antiviral defense is the inhibition of protein synthesis.PKR has a broad antiviral spectrum.
94. Unfolded_Proteins (stimulus) up-regulates ERN1 (indirect).
  Evidence (PMID 31226023; Homo sapiens): Besides being activated like PERK via dissociation of GRP78, IRE1 is also activated by direct binding of the unfolded protein to its N-terminal luminal domain
95. Unfolded_Proteins (stimulus) down-regulates HSPA5 (indirect).
  Evidence (PMID 31226023; Homo sapiens): In the stressed ER, protein chaperone GRP78 binds to unfolded proteins and dissociates from the luminal domain of PERK, leading to oligomerization and activation of PERK by autophosphorylation.
96. Angiotensin-2 (Angiotensinogen) up-regulates the activity of AGTR2 by binding.
  Evidence (PMID 32201502; Homo sapiens): Ang II initiates most of the RAS-attributed physiologic effects through selective interactions with G-proteincoupled Ang II type 1 (AT1) or type 2 (AT2) receptors and subsequent activation of distinct intra cellular signaling pathways
97. Angiotensin-2 up-regulates the activity of AGTR1 by binding.
  Evidence (PMID 32201502; Homo sapiens): Ang II initiates most of the RAS-attributed physiologic effects through selective interactions with G-proteincoupled Ang II type 1 (AT1) or type 2 (AT2) receptors and subsequent activation of distinct intra cellular signaling pathways

Genes: 3a, 3b, 6, 7a, 7b, 8a, 8b, 9b, ACE, ACE2, AGT, AGTR1, AGTR2, AKT1, AKT2, AKT3, AP2A2, AP2B1, AP2M1, AP2S1, APAF1, ATF2, ATF4, ATF6, BAD, BAX, BCL2, BCL2L1, BCL2L11, BID, CASP1, CASP3, CASP6, CASP8, CASP9, CCL2, CHUK, CLTA, CLTB, CLTC, CLTCL1, CREB1, CSNK2A1, CTSB, CTSL, CYCS, DDIT3, DDX1, DDX21, E, EGF, EGFR, EIF2AK2, EIF2AK3, EIF2S1, EIF4E, EIF4EBP1, EP300, ERN1, FADD, FAS, FASLG, FLNA, FOS, G3BP1, G3BP2, GRB2, HSPA5, IFIH1, IFITM1, IFITM2, IFITM3, IFITM5, IFNA1, IFNA10, IFNA14, IFNA16, IFNA17, IFNA2, IFNA21, IFNA4, IFNA5, IFNA6, IFNA7, IFNA8, IFNAR1, IFNAR2, IFNB1, IFNK, IFNW1, IKBKB, IKBKE, IKBKG, IL18, IL1B, IL6, IRF3, IRF9, JAK1, JUN, KRAS, LARP4B, M, MAP2K1, MAP2K2, MAP2K3, MAP2K4, MAP2K6, MAP2K7, MAP3K1, MAP3K7, MAPK1, MAPK10, MAPK11, MAPK12, MAPK13, MAPK14, MAPK3, MAPK8, MAPK9, MAS1, MAVS, MCL1, MYD88, N, NFKB1, NFKBIA, NLRP3, ORF4b, PABPC1, PARP1, PI4KB, PIK3CA, PIK3R1, PPP1CC, PPP1R15A, PPP2CA, PRKACA, PYCARD, RACK1, RAF1, RELA, REN, RIGI, RIPK1, S, SACM1L, SDCBP, SERPINE1, SMAD3, SMAD4, SMAD7, SOS1, STAT1, STAT2, STING1, TBK1, TGFB1, TGFB2, TGFB3, TGFBR1, TGFBR2, TICAM1, TLR1, TLR10, TLR2, TLR3, TLR4, TLR5, TLR6, TLR7, TLR8, TLR9, TMPRSS2, TNF, TNFRSF1A, TRADD, TRAF3, TRAF6, TYK2, XBP1, rep